Organism: Clostridium kluyveri (strain ATCC 8527 / DSM 555 / NBRC 12016 / NCIMB 10680 / K1)

Member: 7-cyano-7-deazaguanine synthase, gene queC (CKL_0424), UniProt A5N597, EC 6.3.4.20
  7-carboxy-7-carbaguanine + NH4(+) + 2 ATP => 7-cyano-7-carbaguanine + 2 AMP + 2 diphosphate + 2 H(+) [RHEA:27982]
  7-carboxy-7-carbaguanine + ATP + H(+) => 7-carboxyadenylyl-7-carbaguanine + diphosphate [RHEA:85175]
  7-carboxyadenylyl-7-carbaguanine + NH4(+) => 7-amido-7-carbaguanine + AMP + 2 H(+) [RHEA:85179]
  7-amido-7-carbaguanine + ATP => 7-iminomethyladenylyl-7-carbaguanine + diphosphate [RHEA:85183]
  7-iminomethyladenylyl-7-carbaguanine => 7-cyano-7-carbaguanine + AMP + H(+) [RHEA:85187]
  Cofactors: Zn(2+)
  Evidence for the pathway: by sequence model

Pathway: 7-cyano-7-deazaguanine biosynthesis (purine metabolism) in Clostridium kluyveri (strain ATCC 8527 / DSM 555 / NBRC 12016 / NCIMB 10680 / K1).
